Reaction: cytidine:orthophosphate alpha-D-ribosyltransferase
KEGG reaction R02296

Equation
Cytidine + Orthophosphate <=> Cytosine + alpha-D-Ribose 1-phosphate

Compounds
* Orthophosphate (C00009, H3PO4)
* Cytosine (C00380, C4H5N3O)
* Cytidine (C00475, C9H13N3O5)
* alpha-D-Ribose 1-phosphate (C00620, C5H11O8P)

Substrate-product pairs
* Cytosine / Cytidine (RC00063)

Pathways
* Pyrimidine metabolism (map00240)
* Metabolic pathways (map01100)
* Nucleotide metabolism (map01232)

Enzymes
* and (EC 2.4.2.2)

Orthologs
* pyrimidine-nucleoside phosphorylase (pdp, K00756)
* purine/pyrimidine-nucleoside phosphorylase (ppnP, K09913): E. coli ppnP
